MNXR196336: UDP-alpha-D-xylose:pelargonidin-3-O-beta-D-glucoside 2'''-O-xylosyltransferase

Reaction: UDP + Pelargonidin 3-O-beta-D-sambubioside + H(+) = UDP-alpha-D-xylose + Pelargonidin 3-glucoside
Mass and charge balanced.
Compounds:
- UDP (MNXM1102128; chebi:58223), C9H11N2O12P2, charge -3, SMILES O=C1C=CN([C@@H]2O[C@H](COP(=O)([O-])OP(=O)([O-])[O-])[C@@H](O)[C@H]2O)C(=O)N1
- Pelargonidin 3-O-beta-D-sambubioside (MNXM1368843; seedM:cpd31135), C26H28O14, charge 0, SMILES O=C1C=C(O)C=C2OC(C3=CC=C(O)C=C3)=C(O[C@@H]3O[C@H](CO)[C@@H](O)[C@H](O)[C@H]3O[C@@H]3OC[C@@H](O)[C@H](O)[C@H]3O)C=C12
- H(+) (MNXM1; mnx:PROTON), H, charge 1, SMILES [H+]
- UDP-alpha-D-xylose (MNXM1363954; chebi:57632), C14H20N2O16P2, charge -2, SMILES O=C1C=CN([C@@H]2O[C@H](COP(=O)([O-])OP(=O)([O-])O[C@H]3OC[C@@H](O)[C@H](O)[C@H]3O)[C@@H](O)[C@H]2O)C(=O)N1
- Pelargonidin 3-glucoside (MNXM1368464; seedM:cpd08919), C21H20O10, charge 0, SMILES O=C1C=C(O)C=C2OC(C3=CC=C(O)C=C3)=C(O[C@@H]3O[C@H](CO)[C@@H](O)[C@H](O)[C@H]3O)C=C12

The same reaction in each source database:
- ModelSEED rxn40130 (UDP-alpha-D-xylose:pelargonidin-3-O-beta-D-glucoside 2'''-O-xylosyltransferase): UDP-xylose + Pelargonidin 3-glucoside = UDP + Pelargonidin 3-O-beta-D-sambubioside
- ModelSEED rxn45815 (pelargonidin 3-O-glucoside 2''-Oxylosylltransferase): UDP-xylose + Pelargonidin 3-glucoside = UDP + cpd34919
